Drug: Duvoglustat hydrochloride (USAN)
KEGG drug D09606

Properties:
- Formula: C6H13NO4. HCl
- Exact mass: 199.0611
- Mol weight: 199.63

Efficacy:
- Pharmacological chaperone (alpha-glucosidase)

Targets:
- GAA

Pathways of the targets:
- Galactose metabolism (hsa00052)
- Starch and sucrose metabolism (hsa00500)
- Lysosome (hsa04142)

Class:
- Antidiabetic agent
- DG02044  Hypoglycemic agent
- DG01663  alpha-Glucosidase inhibitor

Classification:
- Drug groups > Antidiabetic agent > DG02044  Hypoglycemic agent > DG01663  alpha-Glucosidase inhibitor > DG01280  Duvoglustat
- Target-based classification of drugs > Enzymes > Hydrolases (EC3) > Glycosidases > GAA

Comment:
- Pharmacological chaperone
- Treatment of Pompe disease
- Chemical structure group: DG01280

Cross-references:
- CAS: 73285-50-4
- PubChem: 124490346
- LigandBox: D09606
